# soxR

Organism: Escherichia coli K-12 MG1655
Source: RegulonDB 14.5
Location: 4277469-4277933, forward strand
Promoter sequences: the transcription start is the capital letter

Genes in order:
1. soxR (b4063): DNA-binding transcriptional dual regulator SoxR

Transcription units:
- soxR, from promoter soxRp (sigma70), start -22 from soxR, sequence tctgcctcttttcagtgttcagttcgttaattcatctgttggggagtataattcctcaagTtaacttgaggtaaagcgatt; repressed by FNR, [2Fe-2S] cluster, AcrR, SoxR; ends at a mapped terminator. Weak evidence, PMID 1708380, 32561799, 21272324, 9564045, 23274360.
